Dual specificity protein phosphatase 16 (gene DUSP16, UniProt Q9BY84, HMDBP08906, locus 12p13); also called MAP kinase phosphatase 7, MKP-7, Mitogen-activated protein kinase phosphatase 7

Organism: Homo sapiens
Type: enzyme
EC: 3.1.3.16, 3.1.3.48
Location: Nucleus; Cytoplasm; Cytoplasmic vesicle
General function: Involved in phosphatase activity
Specific function: Dual specificity protein phosphatase involved in the inactivation of MAP kinases. Dephosphorylates MAPK10 bound to ARRB2.
Domains: Rhodanese (PF00581), DSPc (PF00782)

Reactions
Protein tyrosine phosphate + Water = protein tyrosine + Phosphate (experimental data)
A phosphoprotein + Water = a protein + Phosphate (experimental data)

Pathways
MAPK signaling pathway (map04010)

Associated metabolites
Phosphate; Calcium; Water

Gene Ontology
Biological process: peptidyl-tyrosine dephosphorylation; MAPK export from nucleus; MAPK phosphatase export from nucleus, leptomycin B sensitive
Cellular component: cytoplasm; nucleus; cytoplasmic membrane-bounded vesicle
Function: phosphatase activity; phosphoric ester hydrolase activity; hydrolase activity; phosphoprotein phosphatase activity; protein tyrosine phosphatase activity; protein tyrosine/serine/threonine phosphatase activity; map kinase tyrosine/serine/threonine phosphatase activity; catalytic activity; hydrolase activity, acting on ester bonds
Molecular function: protein tyrosine phosphatase activity; MAP kinase tyrosine/serine/threonine phosphatase activity
Process: dephosphorylation; phosphate metabolic process; phosphorus metabolic process; cellular metabolic process; protein amino acid dephosphorylation; metabolic process

References
PMID 15489334, PMID 18669648, PMID 11214970, PMID 14586399, PMID 11489891, PMID 15888437